MRPS24: innate immunity interactions
Curated in InnateDB. Organism: Homo sapiens.

- APP interacts with MRPS24 (physical association). protein array, PMID 21832049
- ZNF707 interacts with MRPS24 (physical association). anti tag coimmunoprecipitation, epithelial cell, embryonic kidney cell line, PMID 26186194